SPT2 (SGD:S000000963)
GO-CAM causal activity model. Organism: Saccharomyces cerevisiae S288C.

Annotated activities:
- SPT2 has DNA binding [direct assay: PMID 2072912]
- SPT2 has DNA secondary structure binding [direct assay: PMID 15563464]
- SPT2 acts in chromatin organization [mutant phenotype: PMID 16449659]
- SPT2 acts in negative regulation of transcription by RNA polymerase II [mutant phenotype: PMID 17526727]
- SPT2 acts in transcription elongation-coupled chromatin remodeling [genetic interaction: PMID 16449659]
Other statements:
- SPT2 (located in cytosol) [direct assay: PMID 22932476]
- SPT2 (located in nucleus) [direct assay: PMID 22932476]